holo-[acyl-carrier protein] (Saccharomyces cerevisiae): relations recorded in KEGG
The pairs below are inferred automatically from reactions and complexes. Any citations are for those, not for the pair itself.

holo-[acyl-carrier protein] is produced from apo-[acyl-carrier protein]; coenzyme A.